MNXR149846: corrinoid adenosyltransferase

Reaction: 2 adenosylcob(III)inamide (MNXM1103715) + 2 triphosphate (MNXM332) + an oxidized flavin (MNXM729100) = 2 ATP (MNXM3) + a reduced flavin (MNXM728238) + 2 Cbi(II) (MNXM746334)
Not balanced or not checked.
EC numbers: 2.5.1.17 (corrinoid adenosyltransferase)

The same reaction in each source database:
- MetaCyc BTUR2-RXN: 2 ATP + 2 cob(II)inamide + a [reduced flavoprotein] => 2 adenosylcobinamide + 2 triphosphate + an [oxidized flavoprotein]
